# MUC1
Organism: Homo sapiens
Identifier: P15941
Protein name: Mucin-1

Regulation collected from pathway and interaction resources:
EGFR (Epidermal growth factor receptor) activates MUC1 [BEL-Large-Corpus, BioGRID, HINT, HPRD, HPRD-phos, InnateDB, IntAct, Li2012, Lit-BM-17, PhosphoPoint, PhosphoSite, SIGNOR, Wang, iPTMnet, phosphoELM; PMID 16983337, 11278868, 11483589, 21258405, 24658140, 25402006, 11152665, 17889671, 31980649, 14521915, 15212693]
ABL1 (Tyrosine-protein kinase ABL1) activates MUC1 [DOMINO, HPRD, IntAct, Li2012, PhosphoSite, SIGNOR, SPIKE, iPTMnet, phosphoELM; PMID 16888623, 14521915, 7664271, 15471854, 20841568]
CSK (Tyrosine-protein kinase CSK) acts on MUC1 [dbPTM; PMID 11152665, 11483589, 14521915, 17545600, 18083107]
SRC (Proto-oncogene tyrosine-protein kinase Src) activates MUC1 [BEL-Large-Corpus, BioGRID, HINT, HPRD, IntAct, Li2012, PhosphoPoint, PhosphoSite, SIGNOR, iPTMnet, phosphoELM; PMID 21798038, 11152665, 11483589, 14521915, 15212693]
PDGFRB (Platelet-derived growth factor receptor beta) acts on MUC1 [HPRD, PhosphoSite, dbPTM, iPTMnet, phosphoELM; PMID 16507569, 17545600, 14521915, 18083107]
ERBB2 (Receptor tyrosine-protein kinase erbB-2) acts on MUC1 [HPRD, PhosphoPoint; PMID 11278868, 12939402]
ERBB3 (Receptor tyrosine-protein kinase erbB-3) acts on MUC1 [HPRD, PhosphoPoint; PMID 11278868, 12939402]
ERBB4 (Receptor tyrosine-protein kinase erbB-4) acts on MUC1 [HPRD, PhosphoPoint; PMID 11278868, 12939402]
GSK3B (Glycogen synthase kinase-3 beta) inhibits MUC1 [HINT, HPRD, InnateDB, PhosphoPoint, PhosphoSite, SIGNOR, iPTMnet, phosphoELM; PMID 11152665, 9819408]
SIGLEC9 (Sialic acid-binding Ig-like lectin 9) acts on MUC1 [ICELLNET; PMID 24045940, 27595232]
ADAM17 (Disintegrin and metalloproteinase domain-containing protein 17) inhibits MUC1 [CellTalkDB, SIGNOR; PMID 12441351]
ICAM1 (Intercellular adhesion molecule 1) acts on MUC1 [CellTalkDB; PMID 22866263]
LCK (Tyrosine-protein kinase Lck) activates MUC1 [HPRD, InnateDB, NetPath, PhosphoPoint, SIGNOR, SPIKE, Wang, iPTMnet; PMID 14766232]
LYN (Tyrosine-protein kinase Lyn) acts on MUC1 [HPRD, InnateDB, iPTMnet; PMID 12750561]
MET (Hepatocyte growth factor receptor) acts on MUC1 [Cellinker; PMID 28536399]
PRKCD (Protein kinase C delta type) activates MUC1 [HPRD, HPRD-phos, PhosphoPoint, PhosphoSite, SIGNOR, iPTMnet, phosphoELM; PMID 11877440]
ZAP70 (Tyrosine-protein kinase ZAP-70) activates MUC1 [HPRD, InnateDB, NetPath, PhosphoPoint, PhosphoSite, SIGNOR, SPIKE, Wang, iPTMnet, phosphoELM; PMID 14766232]
Signalling regulators without a cited paper, each acts on MUC1: A0A173G4P4 [iPTMnet]
Signalling regulators without a cited paper, each activates MUC1: ELANE, IFNG, IL13, IL7, TLR2, TNF [Wang]
Signalling regulators without a cited paper, each inhibits MUC1: STAT3, TFAP2A [Wang]
STAT3 (Signal transducer and activator of transcription 3) induces transcription of MUC1 [ENCODE-proximal, ExTRI, HOCOMOCO, NTNU.Curated, RegNetwork, TFactS, TRED, TRRUST, DoRothEA confidence A; PMID 11084045, 17151127, 19578748, 21325207, 24491543]
HIF1A (Hypoxia-inducible factor 1-alpha) induces transcription of MUC1 [ExTRI, NTNU.Curated, TFe, TRRUST, DoRothEA confidence A; PMID 19141292, 19549898, 22869720]
PGR (Progesterone receptor) induces transcription of MUC1 [ExTRI, NTNU.Curated; PMID 16740655, 20484415, 20962044]
STAT1 (Signal transducer and activator of transcription 1-alpha/beta) induces transcription of MUC1 [DoRothEA-A, ENCODE-proximal, ExTRI, HOCOMOCO, ORegAnno, PAZAR, RegNetwork, TFactS, TRED, TRRUST, DoRothEA confidence A; PMID 11084045, 17151127, 19122651]
NFKB1 complex induces transcription of MUC1 [ExTRI, NTNU.Curated; PMID 12210742, 19706766]
NFKB1+NFKB2 complex induces transcription of MUC1 [ExTRI, NTNU.Curated; PMID 12210742, 19706766]
NFKB1+REL complex induces transcription of MUC1 [ExTRI, NTNU.Curated; PMID 12210742, 19706766]
NFKB1+RELA complex induces transcription of MUC1 [ExTRI, NTNU.Curated; PMID 12210742, 19706766]
NFKB1+RELB complex induces transcription of MUC1 [ExTRI, NTNU.Curated; PMID 12210742, 19706766]
NFKB2 complex induces transcription of MUC1 [ExTRI, NTNU.Curated; PMID 12210742, 19706766]
NFKB2+REL complex induces transcription of MUC1 [ExTRI, NTNU.Curated; PMID 12210742, 19706766]
NFKB2+RELA complex induces transcription of MUC1 [ExTRI, NTNU.Curated; PMID 12210742, 19706766]
NFKB2+RELB complex induces transcription of MUC1 [ExTRI, NTNU.Curated; PMID 12210742, 19706766]
PPARG (Peroxisome proliferator-activated receptor gamma) induces transcription of MUC1 [ExTRI, GEREDB, NTNU.Curated; PMID 15572671, 20484415]
REL complex induces transcription of MUC1 [ExTRI, NTNU.Curated; PMID 12210742, 19706766]
RELA complex induces transcription of MUC1 [ExTRI, NTNU.Curated; PMID 12210742, 19706766]
RELA (Transcription factor p65) induces transcription of MUC1 [ExTRI, NTNU.Curated; PMID 12210742, 19706766]
RELA+RELB complex induces transcription of MUC1 [ExTRI, NTNU.Curated; PMID 12210742, 19706766]
RELB complex induces transcription of MUC1 [ExTRI, NTNU.Curated; PMID 12210742, 19706766]
REL+RELA complex induces transcription of MUC1 [ExTRI, NTNU.Curated; PMID 12210742, 19706766]
REL+RELB complex induces transcription of MUC1 [ExTRI, NTNU.Curated; PMID 12210742, 19706766]
SNAI1 (Zinc finger protein SNAI1) represses transcription of MUC1 [ExTRI, NTNU.Curated; PMID 12161443, 24384091]
YY1 (Transcriptional repressor protein YY1) induces transcription of MUC1 [ExTRI, GEREDB, NTNU.Curated; PMID 12388348, 15015602]
AR (Androgen receptor) represses transcription of MUC1 [ExTRI, RegNetwork, TRED, TRRUST, DoRothEA confidence A; PMID 21308711]
GATA1 (Erythroid transcription factor) induces transcription of MUC1 [TRRUST, DoRothEA confidence D; PMID 17078870]
GATA3 (Trans-acting T-cell-specific transcription factor GATA-3) induces transcription of MUC1 [ExTRI, GEREDB, TRRUST, DoRothEA confidence D; PMID 17078870]
MYC (Myc proto-oncogene protein) induces transcription of MUC1 [DoRothEA-A, HTRI, HTRIdb, RegNetwork, TRED, DoRothEA confidence A; PMID 12695333]
MZF1 (Myeloid zinc finger 1) induces transcription of MUC1 [ExTRI, NTNU.Curated; PMID 15893750]
PIAS1 (E3 SUMO-protein ligase PIAS1) represses transcription of MUC1 [TRRUST; PMID 17717071]
PIAS2 (E3 SUMO-protein ligase PIAS2) represses transcription of MUC1 [TRRUST; PMID 17717071]
PIAS3 (E3 SUMO-protein ligase PIAS3) represses transcription of MUC1 [TRRUST; PMID 17717071]
PIAS4 (E3 SUMO-protein ligase PIAS4) represses transcription of MUC1 [TRRUST; PMID 17717071]
PPARA (Peroxisome proliferator-activated receptor alpha) induces transcription of MUC1 [ExTRI, NTNU.Curated; PMID 15572671]
PPARD (Peroxisome proliferator-activated receptor delta) induces transcription of MUC1 [ExTRI, NTNU.Curated; PMID 15572671]
STAT5A (Signal transducer and activator of transcription 5A) induces transcription of MUC1 [RegNetwork, TFactS, TRED, DoRothEA confidence A; PMID 11084045]
STAT5B (Signal transducer and activator of transcription 5B) induces transcription of MUC1 [RegNetwork, TFactS, TRED, DoRothEA confidence A; PMID 11084045]
ZEB1 (Zinc finger E-box-binding homeobox 1) represses transcription of MUC1 [ExTRI, GEREDB, NTNU.Curated, TRRUST, DoRothEA confidence D; PMID 12161443]
hsa-miR-145 targets the mRNA of MUC1 [miRTarBase, miRecords; PMID 19996288, 20407606, 24157791, 25961369]
hsa-miR-1226-3p targets the mRNA of MUC1 [miRTarBase; PMID 20514397]
hsa-miR-122a;hsa-miR-122 targets the mRNA of MUC1 [miRTarBase; PMID 38983125]
hsa-miR-125b targets the mRNA of MUC1 [miRTarBase; PMID 20729973]
hsa-miR-455-3p targets the mRNA of MUC1 [miRTarBase; PMID 23590309]
hsa-miR-485-5p targets the mRNA of MUC1 [miRTarBase; PMID 32675746]
hsa-miR-551b-3p targets the mRNA of MUC1 [ncRDeathDB; PMID 25085901]
hsa-miR-551b-5p targets the mRNA of MUC1 [ncRDeathDB; PMID 25085901]
Phosphorylation at Thr224 by PRKCD [HPRD, KEA; PMID 11877440]
Phosphorylation at Ser227 by GSK3B [KEA; PMID 9819408]
Phosphorylation at Tyr229 by EGFR [HPRD, KEA; PMID 11152665, 11483589]; ZAP70 [KEA; PMID 14766232]
Phosphorylation at Thr233 by PRKCD [HPRD, KEA; PMID 11877440]
Phosphorylation at Ser236 by GSK3B [KEA; PMID 9819408]
Phosphorylation at Tyr238 by EGFR [HPRD, KEA; PMID 11152665, 11483589]; ZAP70 [KEA; PMID 14766232]
Phosphorylation at Thr242 by PRKCD [HPRD, KEA; PMID 11877440]
Phosphorylation at Ser245 by GSK3B [KEA; PMID 9819408]
Phosphorylation at Tyr247 by EGFR [HPRD, KEA; PMID 11483589]; ZAP70 [KEA; PMID 14766232]
Phosphorylation at Tyr1203 by PDGFRB [PhosphoSite, dbPTM; PMID 14521915, 17545600, 18083107]; ZAP70 [SIGNOR; PMID 14766232]
Phosphorylation at Tyr1218 by PDGFRB [PhosphoSite, dbPTM; PMID 17545600, 18083107]
Phosphorylation at Thr1224 by PRKCD [HPRD, KEA, PhosphoSite, SIGNOR, phosphoELM; PMID 11877440]
Phosphorylation at Ser1227 by GSK3B [HPRD, KEA, PhosphoSite, SIGNOR, phosphoELM; PMID 9819408]
Phosphorylation at Tyr1229 by CSK [dbPTM; PMID 11152665, 11483589, 14521915, 17545600, 18083107]; EGFR [BEL-Large-Corpus, HPRD, KEA, Li2012, SIGNOR, phosphoELM; PMID 11152665, 11483589, 14521915, 15212693]; SRC [BEL-Large-Corpus, KEA, Li2012, PhosphoSite, SIGNOR, phosphoELM; PMID 11152665, 11483589, 14521915, 15212693]; LCK [SIGNOR; PMID 14766232]; ZAP70 [HPRD, KEA; PMID 14766232]
Phosphorylation at Tyr1243 by ABL1 [KEA, Li2012, PhosphoSite, SIGNOR, phosphoELM; PMID 14521915, 16888623, 7664271]
Binding partners, no direction known: CTNNB1 [BioGRID, HINT, HPRD, InnateDB, NetPath, SPIKE, Wang; PMID 12618757, 11152665, 11483589, 12750561, 9139698, 9819408, 11877440, 15221004, 14766232, 16546130, 17524503]; MUC1 [HINT, NetPath; PMID 16369486, 31923589, 14766232]

Intercellular roles and location: adhesion, cell adhesion, cell surface, ecm, extracellular, intracellular, ligand, plasma membrane, plasma membrane transmembrane, receptor, secreted, transmembrane, transmembrane predicted
NetPath pathways: Fibroblast growth factor-1 (FGF1); T Cell Receptor (TCR); Tumor necrosis factor (TNF) alpha
SignaLink pathways: Receptor tyrosine kinase